Vitamin A metabolism in Homo sapiens
Subsystem of Recon 2, a genome-scale metabolic model of Homo sapiens, version 2.04. It holds 81 reactions and 32 genes.

1. beta-Carotene dioxygenase, EC 1.14.99.36
   O2 + beta-carotene → 2 All-trans-Retinal  (cytosol)
   Genes: BCO1
   Evidence: PMID 10799297, 11401432, 1503811

2. retinal dehydrogenase, EC 1.2.1.36
   H2O + NAD+ + All-trans-Retinal → 2 H+ + NADH + all-trans-retinoate  (cytosol)
   Evidence: PMID 1503811

3. 4-oxo-retinoic acid formation (oxidation)
   O2 + 2 all-trans-retinoate → 2 4-oxo-retinoic acid  (cytosol)
   Evidence: PMID 1503811

4. 13-cis-4-oxo-retinoic acid isomerase
   4-oxo-retinoic acid ⇌ 13-cis-oxo-retinoic acid  (cytosol)
   Evidence: PMID 1503811

5. retinoic acid hydroxylation (P450), EC 1.14.14.1
   O2 + H+ + NADPH + all-trans-retinoate → H2O + NADP+ + 4 hydroxy retinoic acid  (cytosol)
   Evidence: PMID 1503811

6. 13-cis-retinoic acid isomerase
   all-trans-retinoate ⇌ 13-cis-retinoate  (cytosol)
   Genes: (GSTM1) or (GSTM1)
   Evidence: PMID 1503811, 9677409, 9806904

7. 13-cis-4-oxo-retinoic acid formation (oxidation)
   O2 + 2 13-cis-retinoate → 2 13-cis-oxo-retinoic acid  (cytosol)
   Evidence: PMID 1503811

8. RE1942
   2 O2 + 2 H+ + 2 NADPH + 13-cis-retinoate → 3 H2O + 2 NADP+ + 4-oxo-13-cis-retinoate  (cytosol)
   Evidence: PMID 10823918, 12091498

9. RE2147, EC 2.4.1.17
   UDP-D-glucuronate + 13-cis-retinoate → UDP + 13-cis-retinoyl glucuronide  (cytosol)
   Genes: UGT1A1
   Evidence: PMID 10702251

10. RE2248
   O2 + H+ + NADPH + 13-cis-retinoate → H2O + NADP+ + 5,6-epoxy-13-cis-retinoate  (cytosol)
   Evidence: PMID 11221542

11. RE2249
   O2 + H+ + NADPH + 13-cis-retinoate → H2O + NADP+ + 5,8-epoxy-13-cis-retinoate  (cytosol)
   Evidence: PMID 11221542

12. Retinoyl CoA formation
   ATP + CoA + all-trans-retinoate → AMP + Diphosphate + retinoyl CoA  (cytosol)
   Evidence: PMID 1503811

13. RE1943
   O2 + H+ + NADPH + all-trans-retinoate → H2O + NADP+ + 18-hydroxy-all-trans-retinoate  (cytosol)
   Evidence: PMID 10823918, 12091498

14. RE2658
   all-trans-retinoate ⇌ 9-cis-retinoate  (cytosol)
   Evidence: PMID 9647871

15. RE1907
   9-cis-retinoate ⇌ 9,13-cis-retinoate  (cytosol)
   Evidence: PMID 9380738

16. RE1941
   2 O2 + 2 H+ + 2 NADPH + 9-cis-retinoate → 3 H2O + 2 NADP+ + 4-oxo-9-cis-retinoate  (cytosol)
   Evidence: PMID 10823918, 12091498

17. RE2151, EC 2.4.1.17
   UDP-D-glucuronate + 4-oxo-9-cis-retinoate → UDP + 4-oxo-9-cis-retinoyl-beta-glucuronide  (cytosol)
   Genes: UGT1A1
   Evidence: PMID 8295481

18. RE2252
   H+ + NADPH + 4-oxo-9-cis-retinoate ⇌ NADP+ + 9-cis-4-oxo-13,14-dihydro-retinoate  (cytosol)
   Evidence: PMID 12117568

19. RE2150, EC 2.4.1.17
   UDP-D-glucuronate + 9-cis-retinoate → UDP + 9-cis-retinoyl-beta-D-glucuronide  (cytosol)
   Genes: UGT1A1
   Evidence: PMID 8295481

20. retinal dehydrogenase (NADPH)
   H2O + NADP+ + All-trans-Retinal → 2 H+ + NADPH + all-trans-retinoate  (cytosol)
   Evidence: PMID 1503811

21. retinal isomerase (11-cis), EC 5.2.1.3
   All-trans-Retinal ⇌ 11-cis-retinal  (cytosol)
   Evidence: PMID 1503811

22. retinol dehydrogenase (11-cis,NADH), EC 1.1.1.105
   NAD+ + 11-cis-retinol ⇌ H+ + NADH + 11-cis-retinal  (cytosol)
   Genes: RDH5
   Evidence: PMID 12226107, 1503811, 7836368

23. RE1905
   O2 + H+ + NADPH + 11-cis-retinal → H2O + NADP+ + 4-OH-9-cis-retinal  (cytosol)
   Evidence: PMID 9647871

24. retinal isomerase (9-cis), EC 5.2.1.3
   All-trans-Retinal ⇌ all-trans-retinal  (cytosol)
   Evidence: PMID 1503811

25. retinol dehydrogenase (9-cis,NADH), EC 1.1.1.105
   NAD+ + 9-cis-retinol ⇌ H+ + NADH + all-trans-retinal  (cytosol)
   Genes: RDH5
   Evidence: PMID 12226107, 1503811, 7836368, 9115228

26. RE1906
   O2 + H+ + NADPH + all-trans-retinal → H2O + NADP+ + 4-OH-retinal  (cytosol)
   Evidence: PMID 9647871

27. retinol dehydrogenase (all-trans), EC 1.1.1.105
   NAD+ + All-trans-Retinol ⇌ H+ + NADH + All-trans-Retinal  (cytosol)
   Genes: (RDH5) or (RDH16)
   Evidence: PMID 10329026, 12226107, 12534290, 1503811

28. retinyl ester hydrolase (9-cis), extracellular
   H2O + fatty acid 9-cis-retinol → H+ + 9-cis-retinol + R total 2 position  (extracellular space)
   Evidence: PMID 1503811

29. retinyl ester hydrolase (11-cis), extracellular
   H2O + fatty acid 11-cis-retinol → H+ + 11-cis-retinol + R total 2 position  (extracellular space)
   Evidence: PMID 1503811

30. retinyl ester hydrolase, extracellular
   H2O + fatty acid retinol → H+ + All-trans-Retinol + R total 2 position  (extracellular space)
   Evidence: PMID 1503811

31. RE1906
   O2 + H+ + NADPH + All-trans-Retinal → H2O + NADP+ + 4-OH-retinal  (endoplasmic reticulum)
   Genes: CYP1A2
   Evidence: PMID 9647871

32. RE1938
   O2 + H+ + NADPH + All-trans-Retinol → H2O + NADP+ + 4-hydroxyvitamin A1  (endoplasmic reticulum)
   Genes: CYP26B1
   Evidence: PMID 9581846

33. RE2138
   N-retinylidene-N-retinylethanolamine ⇌ iso-A2E(13-cis)  (cytosol)
   Evidence: PMID 10852960, 11756445

34. RE2139
   N-retinylidene-N-retinylethanolamine ⇌ iso-A2E(11-cis)  (cytosol)
   Evidence: PMID 10852960, 11756445

35. RE2140
   N-retinylidene-N-retinylethanolamine ⇌ iso-A2E(9-cis)  (cytosol)
   Evidence: PMID 10852960, 11756445

36. RE2141
   N-retinylidene-N-retinylethanolamine ⇌ iso-A2E(9,13-di-cis)  (cytosol)
   Evidence: PMID 10852960, 11756445

37. RE2146, EC 2.4.1.17
   UDP-D-glucuronate + rac-5,6-epoxy-retinoate → UDP + rac-5,6-epoxy-retinoyl-beta-D-glucuronide  (cytosol)
   Genes: UGT1A1
   Evidence: PMID 10702251

38. RE2146, EC 2.4.1.17
   UDP-D-glucuronate + rac-5,6-epoxy-retinoate → UDP + rac-5,6-epoxy-retinoyl-beta-D-glucuronide  (endoplasmic reticulum)
   Genes: (UGT1A9) or (UGT2B11) or (UGT2B17) or (UGT2B4) or (UGT2B7) or (UGT1A6) or (UGT1A4) or (UGT1A3) or (UGT1A5) or (UGT2B10) or (UGT2B15) or (UGT2B28) or (UGT1A7) or (UGT1A10) or (UGT1A1)
   Evidence: PMID 10702251

39. RE2149, EC 2.4.1.17
   UDP-D-glucuronate + 4-hydroxy-all-trans-retinyl acetate → H+ + UDP + rac-4-hydroxy-4-O-(beta-D-glucuronide)-all-trans-retinyl acetate  (cytosol)
   Genes: UGT1A1
   Evidence: PMID 10702251

40. RE2149, EC 2.4.1.17
   UDP-D-glucuronate + 4-hydroxy-all-trans-retinyl acetate → H+ + UDP + rac-4-hydroxy-4-O-(beta-D-glucuronide)-all-trans-retinyl acetate  (endoplasmic reticulum)
   Genes: (UGT1A9) or (UGT2B11) or (UGT2B17) or (UGT2B4) or (UGT2B7) or (UGT1A6) or (UGT1A4) or (UGT1A3) or (UGT1A5) or (UGT2B10) or (UGT2B15) or (UGT2B28) or (UGT1A7) or (UGT1A10) or (UGT1A1)
   Evidence: PMID 10702251

41. RE2152
   H2O + 2 NAD+ + vitamin A2 ⇌ 3 H+ + 2 NADH + all-trans-3,4-didehydroretinoate  (cytosol)
   Evidence: PMID 9647871

42. RE2202
   N-retinylidene-N-retinylethanolamine ⇌ iso-A2E(9'-cis)  (cytosol)
   Evidence: PMID 10852960, 11756445

43. RE2203
   N-retinylidene-N-retinylethanolamine ⇌ iso-A2E(11'-cis)  (cytosol)
   Evidence: PMID 10852960, 11756445

44. RE2250
   13,14-epoxy-retinol ⇌ 14-hydroxy-4,14-retro-retinol  (cytosol)
   Evidence: PMID 9647871

45. RE2452
   H2O + 13,14-epoxy-retinol ⇌ 13,14-dihydroxy-retinol  (cytosol)
   Evidence: PMID 7642543

46. RE2651
   All-trans-Retinal ⇌ all-trans-retinal  (endoplasmic reticulum)
   Evidence: PMID 9647871

47. RE1901, EC 1.2.1.36
   H2O + NAD+ + all-trans-retinal ⇌ 2 H+ + NADH + 9-cis-retinoate  (endoplasmic reticulum)
   Evidence: PMID 10559215, 11007799, 11279029

48. RE1941
   2 O2 + 2 H+ + 2 NADPH + 9-cis-retinoate → 3 H2O + 2 NADP+ + 4-oxo-9-cis-retinoate  (endoplasmic reticulum)
   Genes: CYP26B1
   Evidence: PMID 10823918, 12091498

49. RE2151, EC 2.4.1.17
   UDP-D-glucuronate + 4-oxo-9-cis-retinoate → UDP + 4-oxo-9-cis-retinoyl-beta-glucuronide  (endoplasmic reticulum)
   Genes: (UGT1A9) or (UGT2B11) or (UGT2B17) or (UGT2B4) or (UGT2B7) or (UGT1A6) or (UGT1A4) or (UGT1A3) or (UGT1A5) or (UGT2B10) or (UGT2B15) or (UGT2B28) or (UGT1A7) or (UGT1A10) or (UGT1A1)
   Evidence: PMID 8295481

50. RE2150, EC 2.4.1.17
   UDP-D-glucuronate + 9-cis-retinoate → UDP + 9-cis-retinoyl-beta-D-glucuronide  (endoplasmic reticulum)
   Genes: (UGT1A9) or (UGT2B11) or (UGT2B17) or (UGT2B4) or (UGT2B7) or (UGT1A6) or (UGT1A4) or (UGT1A3) or (UGT1A5) or (UGT2B10) or (UGT2B15) or (UGT2B28) or (UGT1A7) or (UGT1A10) or (UGT1A1)
   Evidence: PMID 8295481

51. RE2658
   all-trans-retinoate ⇌ 9-cis-retinoate  (endoplasmic reticulum)
   Evidence: PMID 9647871

52. RE1905
   O2 + H+ + NADPH + all-trans-retinal → H2O + NADP+ + 4-OH-9-cis-retinal  (endoplasmic reticulum)
   Genes: CYP1A2
   Evidence: PMID 9647871

53. RE2655
   All-trans-Retinal ⇌ 13-cis-retinal  (endoplasmic reticulum)
   Evidence: PMID 9647871

54. RE1903, EC 1.2.1.36
   H2O + NAD+ + 13-cis-retinal ⇌ 2 H+ + NADH + 13-cis-retinoate  (endoplasmic reticulum)
   Evidence: PMID 10559215, 11007799

55. UDP-glucuronosyltransferase 1-10 precursor, microsomal (13-cis), EC 2.4.1.17
   13-cis-retinoate + UDP-D-glucuronate → UDP + 13-cis-retinoyl glucuronide  (endoplasmic reticulum)
   Genes: (UGT1A8) or (UGT1A10) or (UGT1A9) or (UGT2B11) or (UGT2B17) or (UGT2B4) or (UGT1A6) or (UGT1A4) or (UGT1A3) or (UGT1A5) or (UGT2B10) or (UGT2B15) or (UGT2B28) or (UGT1A7) or (UGT1A1)
   Evidence: PMID 14704335, 1503811

56. RE1942
   2 O2 + 2 H+ + 2 NADPH + 13-cis-retinoate → 3 H2O + 2 NADP+ + 4-oxo-13-cis-retinoate  (endoplasmic reticulum)
   Genes: CYP26B1
   Evidence: PMID 10823918, 12091498

57. RE2147, EC 2.4.1.17
   13-cis-retinoate + UDP-D-glucuronate → UDP + 13-cis-retinoyl-beta-D-glucuronide  (endoplasmic reticulum)
   Genes: (UGT1A9) or (UGT2B11) or (UGT2B17) or (UGT2B4) or (UGT2B7) or (UGT1A6) or (UGT1A4) or (UGT1A3) or (UGT1A5) or (UGT2B10) or (UGT2B15) or (UGT2B28) or (UGT1A7) or (UGT1A10) or (UGT1A1)
   Evidence: PMID 10702251

58. RE2659
   all-trans-retinoate ⇌ 13-cis-retinoate  (endoplasmic reticulum)
   Evidence: PMID 9647871

59. RE1904
   O2 + H+ + NADPH + 13-cis-retinal → H2O + NADP+ + 4-OH-13-cis-retinal  (endoplasmic reticulum)
   Genes: CYP26A1
   Evidence: PMID 9647871

60. RE3050, EC 1.2.1.36
   H2O + NAD+ + 13-cis-retinal ⇌ 2 H+ + NADH + all-trans-retinoate  (endoplasmic reticulum)
   Evidence: PMID 10559215

61. UDP-glucuronosyltransferase 1-10 precursor, microsomal, EC 2.4.1.17
   all-trans-retinoate + UDP-D-glucuronate → UDP + retinoyl glucuronide  (endoplasmic reticulum)
   Genes: (UGT1A10) or (UGT1A8)
   Evidence: PMID 15117964, 9295054

62. RE1943
   O2 + H+ + NADPH + all-trans-retinoate → H2O + NADP+ + 18-hydroxy-all-trans-retinoate  (endoplasmic reticulum)
   Genes: CYP26B1
   Evidence: PMID 10823918, 12091498

63. Lecithin retinol acyltransferase
   Phosphatidylcholine + All-trans-Retinol → lysophosphatidylcholine + fatty acid retinol  (cytosol)
   Genes: LRAT
   Evidence: PMID 14596594, 1503811, 15474300

64. retinyl ester hydrolase
   H2O + fatty acid retinol → H+ + R total 2 position + All-trans-Retinol  (cytosol)
   Genes: PNPLA4
   Evidence: PMID 1503811, 15955102

65. retinol dehydrogenase (all-trans,NADPH), EC 1.1.1.105
   NADP+ + All-trans-Retinol → H+ + NADPH + All-trans-Retinal  (cytosol)
   Genes: (RDH10) or (RDH13) or (RDH12) or (RDH11) or (SDR16C5) or (RDH14) or (RDH8)
   Evidence: PMID 12226107, 12372410, 12407145, 1503811, 15258582, 15322982

66. retinol acyltransferase, EC 2.3.1.76
   R total 2 coenzyme A + All-trans-Retinol → CoA + fatty acid retinol  (cytosol)
   Evidence: PMID 1503811

67. retinol isomerase (11-cis), EC 5.2.1.7
   All-trans-Retinol ⇌ 11-cis-retinol  (cytosol)
   Evidence: PMID 1503811

68. Lecithin retinol acyltransferase (11-cis)
   Phosphatidylcholine + 11-cis-retinol → lysophosphatidylcholine + fatty acid 11-cis-retinol  (cytosol)
   Evidence: PMID 1503811

69. retinyl ester hydrolase (11-cis)
   H2O + fatty acid 11-cis-retinol → H+ + R total 2 position + 11-cis-retinol  (cytosol)
   Evidence: PMID 1503811

70. retinol dehydrogenase (11-cis,NADPH), EC 1.1.1.105
   NADP+ + 11-cis-retinol → H+ + NADPH + 11-cis-retinal  (cytosol)
   Genes: (RDH13) or (RDH12) or (RDH11) or (RDH14) or (SDR16C5)
   Evidence: PMID 12226107, 12372410, 1503811, 15258582, 15322982

71. retinol isomerase (9-cis), EC 5.2.1.7
   All-trans-Retinol ⇌ 9-cis-retinol  (cytosol)
   Evidence: PMID 1503811

72. Lecithin retinol acyltransferase (9-cis)
   Phosphatidylcholine + 9-cis-retinol → lysophosphatidylcholine + fatty acid 9-cis-retinol  (cytosol)
   Evidence: PMID 1503811

73. retinyl ester hydrolase (9-cis)
   H2O + fatty acid 9-cis-retinol → H+ + R total 2 position + 9-cis-retinol  (cytosol)
   Evidence: PMID 1503811

74. retinol dehydrogenase (9-cis,NADPH), EC 1.1.1.105
   NADP+ + 9-cis-retinol → H+ + NADPH + all-trans-retinal  (cytosol)
   Genes: (SDR16C5) or (RDH13) or (RDH12) or (RDH11) or (RDH14) or (RDH8)
   Evidence: PMID 12226107, 12372410, 12435598, 1503811, 15258582, 15322982

75. retinol isomerase (13-cis), EC 5.2.1.7
   All-trans-Retinol ⇌ 13-cis-retinol  (cytosol)
   Evidence: PMID 11606944

76. retinol dehydrogenase (13-cis,NADH), EC 1.1.1.105
   NAD+ + 13-cis-retinol ⇌ H+ + NADH + 13-cis-retinal  (cytosol)
   Genes: RDH5
   Evidence: PMID 9115228

77. retinal dehydrogenase
   H2O + NAD+ + 13-cis-retinal → 2 H+ + NADH + 13-cis-retinoate  (cytosol)
   Evidence: PMID 11606944

78. retinal dehydrogenase (NADPH)
   H2O + NADP+ + 13-cis-retinal → 2 H+ + NADPH + 13-cis-retinoate  (cytosol)
   Evidence: PMID 11606944

79. RE1904
   O2 + H+ + NADPH + 13-cis-retinal → H2O + NADP+ + 4-OH-13-cis-retinal  (cytosol)
   Evidence: PMID 9647871

80. RE1938
   O2 + H+ + NADPH + All-trans-Retinol → H2O + NADP+ + 4-hydroxyvitamin A1  (cytosol)
   Evidence: PMID 9581846

81. RE2251
   All-trans-Retinol ⇌ H2O + anhydroretinol  (cytosol)
   Evidence: PMID 9581846